3-benzyl-7-(2-benzoxazolyl)thio-1,2,3-triazolo(4,5-d)pyrimidine
Mus musculus, Comparative Toxicogenomics Database, MeSH C511179

Interactions in context:
- 3-benzyl-7-(2-benzoxazolyl)thio-1,2,3-triazolo(4,5-d)pyrimidine inhibits the reaction [GPX1 gene mutant form results in increased abundance of Reactive Oxygen Species] (PMID 24296279)

Effects on cell and tissue processes:
- 3-benzyl-7-(2-benzoxazolyl)thio-1,2,3-triazolo(4,5-d)pyrimidine inhibits the reaction [Resveratrol results in increased positive regulation of reactive oxygen species biosynthetic process], in Intestinal Mucosa, Cell Line (PMID 26187750)
- 3-benzyl-7-(2-benzoxazolyl)thio-1,2,3-triazolo(4,5-d)pyrimidine inhibits the reaction [LEPR gene mutant form affects regulation of superoxide metabolic process], in Mesenteric Arteries (PMID 22933112)
